L-histidine biosynthesis in Alkalilimnicola ehrlichii (strain ATCC BAA-1101 / DSM 17681 / MLHE-1)

Class: Amino-acid biosynthesis

Sub-pathway: L-histidine from 5-phospho-alpha-D-ribose 1-diphosphate
Step 1 of 9: ATP phosphoribosyltransferase, gene hisG (Mlg_2216), UniProt Q0A6H9, EC 2.4.2.17
  1-(5-phospho-beta-D-ribosyl)-ATP + diphosphate = 5-phospho-alpha-D-ribose 1-diphosphate + ATP [RHEA:18473]
  Location: Cytoplasm
  Function: Catalyzes the condensation of ATP and 5-phosphoribose 1-diphosphate to form N'-(5'-phosphoribosyl)-ATP (PR-ATP). Has a crucial role in the pathway because the rate of histidine biosynthesis seems to be controlled primarily by regulation of HisG enzymatic activity.
  Evidence for the pathway: by sequence model
Step 1 of 9: ATP phosphoribosyltransferase regulatory subunit, gene hisZ (Mlg_0577), UniProt Q0AB56
  Location: Cytoplasm
  Function: Required for the first step of histidine biosynthesis. May allow the feedback regulation of ATP phosphoribosyltransferase activity by histidine.
  Evidence for the pathway: by sequence model
Step 2 of 9: Phosphoribosyl-ATP pyrophosphatase, gene hisE (Mlg_2613), UniProt Q0A5D4, EC 3.6.1.31
  1-(5-phospho-beta-D-ribosyl)-ATP + H2O = 1-(5-phospho-beta-D-ribosyl)-5'-AMP + diphosphate + H(+) [RHEA:22828]
  Location: Cytoplasm
  Evidence for the pathway: by sequence model
Step 3 of 9: Phosphoribosyl-AMP cyclohydrolase, gene hisI (Mlg_1201), UniProt Q0A9D7, EC 3.5.4.19
  1-(5-phospho-beta-D-ribosyl)-5'-AMP + H2O = 1-(5-phospho-beta-D-ribosyl)-5-[(5-phospho-beta-D-ribosylamino)methylideneamino]imidazole-4-carboxamide [RHEA:20049]
  Cofactors: Mg(2+), Zn(2+)
  Location: Cytoplasm
  Function: Catalyzes the hydrolysis of the adenine ring of phosphoribosyl-AMP.
  Evidence for the pathway: by sequence model
Step 4 of 9: 1-(5-phosphoribosyl)-5-[(5-phosphoribosylamino)methylideneamino] imidazole-4-carboxamide isomerase, gene hisA (Mlg_2615), UniProt Q0A5D2, EC 5.3.1.16
  1-(5-phospho-beta-D-ribosyl)-5-[(5-phospho-beta-D-ribosylamino)methylideneamino]imidazole-4-carboxamide = 5-[(5-phospho-1-deoxy-D-ribulos-1-ylimino)methylamino]-1-(5-phospho-beta-D-ribosyl)imidazole-4-carboxamide [RHEA:15469]
  Location: Cytoplasm
  Evidence for the pathway: by sequence model
Step 5 of 9: Imidazole glycerol phosphate synthase subunit HisF, gene hisF (Mlg_2614), UniProt Q0A5D3, EC 4.3.2.10
  5-[(5-phospho-1-deoxy-D-ribulos-1-ylimino)methylamino]-1-(5-phospho-beta-D-ribosyl)imidazole-4-carboxamide + L-glutamine = D-erythro-1-(imidazol-4-yl)glycerol 3-phosphate + 5-amino-1-(5-phospho-beta-D-ribosyl)imidazole-4-carboxamide + L-glutamate + H(+) [RHEA:24793]
  Location: Cytoplasm
  Function: IGPS catalyzes the conversion of PRFAR and glutamine to IGP, AICAR and glutamate. The HisF subunit catalyzes the cyclization activity that produces IGP and AICAR from PRFAR using the ammonia provided by the HisH subunit.
  Evidence for the pathway: by sequence model
Step 6 of 9: Imidazoleglycerol-phosphate dehydratase, gene hisB (Mlg_2617), UniProt Q0A5D0, EC 4.2.1.19
  D-erythro-1-(imidazol-4-yl)glycerol 3-phosphate = 3-(imidazol-4-yl)-2-oxopropyl phosphate + H2O [RHEA:11040]
  Location: Cytoplasm
  Evidence for the pathway: by sequence model
